# PD 128907
Type: synthetic organic

Targets:
D2 receptor [DRD2] (agonist, full agonist; pKi 5.4-6.4; human; PMID 7756621, 8531103)
D3 receptor [DRD3] (agonist, full agonist, selective; pKi 7.6-7.7; human; PMID 7756621, 8531103)